Organism: Coxiella burnetii (strain RSA 331 / Henzerling II)

Sub-pathway: deamido-NAD(+) from nicotinate D-ribonucleotide
Step 1 of 1: Probable nicotinate-nucleotide adenylyltransferase, gene nadD (COXBURSA331_A0670), UniProt A9NC46, EC 2.7.7.18
  nicotinate beta-D-ribonucleotide + ATP + H(+) = deamido-NAD(+) + diphosphate [RHEA:22860]
  Function: Catalyzes the reversible adenylation of nicotinate mononucleotide (NaMN) to nicotinic acid adenine dinucleotide (NaAD).
  Evidence for the pathway: by sequence model

Pathway: NAD(+) biosynthesis (cofactor biosynthesis) in Coxiella burnetii (strain RSA 331 / Henzerling II).
